ERVK3-1 (Homo sapiens): relations recorded in Comparative Toxicogenomics Database

ERVK3-1 is affected by aflatoxin B1 [PMID 27153756]; aristolochic acid A [PMID 33212167]; bisphenol A [PMID 29275510]; doxorubicin [PMID 29803840].